Thapsigargin
Oryctolagus cuniculus, Comparative Toxicogenomics Database, MeSH D019284

Effects on cell and tissue processes:
- Carvedilol inhibits the reaction [Thapsigargin results in increased calcium-mediated signaling], in Epithelium, Corneal, Cells (PMID 20028701)
- Thapsigargin inhibits the reaction [Carvedilol results in increased calcium-mediated signaling], in Epithelium, Corneal, Cells (PMID 20028701)
- Thapsigargin results in increased calcium-mediated signaling, in Epithelium, Corneal, Cells (PMID 20028701)
- Thapsigargin results in increased negative regulation of ATPase-coupled calcium transmembrane transporter activity, in Myocardium, Sarcoplasmic Reticulum, Intracellular Membranes (PMID 28590578)
- Thapsigargin inhibits the reaction [Trifluoperazine results in increased negative regulation of sequestering of calcium ion], in Muscle, Skeletal, Sarcoplasmic Reticulum, Intracellular Membranes (PMID 7673132)
- Thapsigargin inhibits the reaction [Arsenates inhibits the reaction [[Calcium results in increased positive regulation of ATPase-coupled calcium transmembrane transporter activity] which results in increased chemical synthesis of Adenosine Triphosphate]], in Muscle, Skeletal, Sarcoplasmic Reticulum, Intracellular Membranes (PMID 7673132)
- Thapsigargin inhibits the reaction [remogliflozin etabonate results in increased vasodilation], in Femoral Artery (PMID 39788209)
